A compound

## Properties
Formula: C8H8ClNO
Exact mass: 169.0294
Mol weight: 169.6082

Name of this compound: o-Chloroacetanilide
KEGG compound C14619
Also called: 2'-Chloroacetanilide; N-(2-Chlorophenyl)acetamide

## Cross-references
CAS: 533-17-5
PubChem: 17395619
ChEBI: 35087
NIKKAJI: J6.999J
